Pathway: S-adenosyl-L-methionine biosynthesis
Organism: Deinococcus deserti (strain DSM 17065 / CIP 109153 / LMG 22923 / VCD115)

Class: Amino-acid biosynthesis

Sub-pathway: S-adenosyl-L-methionine from L-methionine
Step 1 of 1: S-adenosylmethionine synthase, gene metK (Deide_19790), UniProt C1CY25, EC 2.5.1.6
  L-methionine + ATP + H2O = S-adenosyl-L-methionine + phosphate + diphosphate [RHEA:21080]
  Cofactors: Mg(2+), K(+)
  Location: Cytoplasm
  Function: Catalyzes the formation of S-adenosylmethionine (AdoMet) from methionine and ATP. The overall synthetic reaction is composed of two sequential steps, AdoMet formation and the subsequent tripolyphosphate hydrolysis which occurs prior to release of AdoMet from the enzyme.
  Evidence for the pathway: by sequence model
